USP13
Type: protein
Organism: Homo sapiens
Identifier: Q92995
Protein name: Ubiquitin carboxyl-terminal hydrolase 13

Curated causal relations that act on it:
- BECN1 (Beclin-1) stabilizes USP13 by deubiquitination.
  Evidence (PMID 21962518; Homo sapiens, H4 neuroglioma cell): We found that endogenous Beclin1 can interact with USP13 and the interaction was reduced in the presence of spautin-1 (Figure 5C). Interestingly, the DUB activities were significantly increased when USP13 and USP10 coincubated together or with Beclin1 or all 3 proteins together, suggesting the DUB activity can be significantly enhanced when USP13 interacts with its substrate Beclin1 or USP10.
- CLK3 (Dual specificity protein kinase CLK3) up-regulates the activity of USP13 by phosphorylation at Tyr708 (EPLTMPGyGGAASAG).
  Evidence (PMID 32453420; Homo sapiens, HuCCT-1 cell; done): CLK3 directly phosphorylated USP13 at Y708, which promoted its binding to c-Myc, thereby preventing Fbxl14-mediated c-Myc ubiquitination and activating the transcription of purine metabolic genes.
- METTL3 (N(6)-adenosine-methyltransferase catalytic subunit METTL3) stabilizes USP13 by post transcriptional regulation.
  Evidence (PMID 36528756): Furthermore, N6-methyladenosine methyltransferase-like 3 (METTL3) mediated stabilization of USP13 mRNA that required the m6A reader IGF2BP2.